Dynamic changes of gut microbiota in MASLD-HCC
Immunotherapy resistance in MASLD-related hepatocellular carcinoma: special immune microenvironment and gut microbiota. Jie Jin, et al. Int J Biol Sci. 2025;21(13). PMC12509698, F4

Dynamic changes of gut microbiota in MASLD-HCC. Microbial metabolism, bacterial metabolites and antigens are draining into the liver, altering the environment. Bacteria and antigens activate B cells through MyD88-dependent or BCR signaling pathways, which finally induce B cells to differentiate into plasma cells or inflammatory phenotype. LPS binds to TLR4 in the liver and activates the downstream NF-κB and MAPK signaling pathways, leading to the secretion of inflammatory cytokines and promoting liver inflammation. LTA induces a senescent phenotype in HSCs, leading to the release of SASP factors. IL-33 is subsequently exported from senescent HSCs activating Tregs. SCFAs and primary bile acids tend to increase while 3-IPA and secondary bile acids tend to decrease. SCFAs activate STAT3 and mTOR in Th1 cells and upregulate transcription factor Blimp-1 consequently, thus promoting the secretion of IL-10 by Th1 cells. SCFAs also result in an immunosuppressed response by increasing Tregs and attenuating CD8+ T cells responses. Bile acids could bind to the TGR5 and FXR, thereby reducing lipid synthesis and glucose levels. Primary bile acids are used by the gut microbiome to upregulate the expression level of CXCL16 to mediate the accumulation of CXCR6+ NKT cells, which are activated and produce more IFN-γ upon antigen stimulation. Secondary bile acids had a negative effect on CXCL16 expression, causing an opposite result. Abbreviations: Blimp-1, B lymphocyte-induced maturation protein 1; CXCL16, C-X-C motif chemokine ligand 16; CXCR6, C-X-C motif chemokine receptor 6; FXR, farnesoid X receptor; HSC, hepatic stellate cell; IFN-γ, interferon gamma; IL-10, interleukin 10; IL-33, interleukin 33; IPA, indole propionic acid; LPS, lipopolysaccharide; LTA, lipoteichoic acid; mTOR, mammalian target of rapamycin; MyD88, myeloid differentiation primary response 88; MASH, metabolic dysfunction associated steatohepatitis; MASLD-HCC, metabolic dysfunction associated steatotic liver disease-related hepatocellular carcinoma; NKT, natural killer T cells; SCFAs, short-chain fatty acids; STAT3, signal transducer and activator of transcription 3; SASP, senescence-associated secretory phenotype; TGR5, G-protein-coupled bile acid receptor 5; Th, T helper cells; TLR4, Toll-like receptor 4; Tregs, regulatory T cells

Text mining of the figure suggests these Homo sapiens genes: MTOR, TH, MYD88, IL33, BCR, TLR4, LTA, CXCR6, CXCL16
